Valine, leucine and isoleucine biosynthesis in an organism that the file does not name
Subsystem of OptFlux repository model iCyp752, a genome-scale metabolic model of an organism that the file does not name. It holds 16 reactions and 10 genes.
The model file names no subsystems; reactions are grouped by the subsystem or pathway that their identifiers have in BiGG, VMH, KEGG or MetaCyc, so a group may be only a fragment of its pathway.

- D-Citramalate <=> H2O + Citraconate in the cytosol. (R)-2-Methylmalate hydro-lyase (EC 4.2.1.35), encoded by PCC8801_0217 and PCC8801_3761.
- H2O + Citraconate <=> D-erythro-3-Methylmalate in the cytosol. 2-methylmaleate hydro-lyase (EC 4.2.1.35), encoded by PCC8801_0217 and PCC8801_3761.
- NAD + D-erythro-3-Methylmalate => NADH + CO2 + 2-Oxobutyrate in the cytosol. erythro methyl malate dehydrogenase (EC 1.1.1.85), encoded by PCC8801_0340.
- Pyruvate + H+ + 2-Oxobutyrate => CO2 + 2-Aceto-2-hydroxybutanoate in the cytosol. 2-aceto-2-hydroxybutanoate synthase (EC 2.2.1.6), encoded by PCC8801_4168 and PCC8801_0902 and PCC8801_2457.
- 2-Aceto-2-hydroxybutanoate <=> (R)-3-Hydroxy-3-methyl-2-oxopentanoate in the cytosol. (S)-2-Aceto-2-hydroxybutanoate:NADP+ oxidoreductase (isomerizing) (EC 1.1.1.86), encoded by PCC8801_0991.
- H+ + NADPH + (R)-3-Hydroxy-3-methyl-2-oxopentanoate => NADP + 2,3-Dihydroxy-3-methylvalerate in the cytosol. (R)-2,3-Dihydroxy-3-methylpentanoate:NADP+ oxidoreductase (EC 1.1.1.86), encoded by PCC8801_0991.
- 2,3-Dihydroxy-3-methylvalerate => H2O + 3MOP in the cytosol. (R)-2,3-Dihydroxy-3-methylpentanoate hydro-lyase (EC 4.2.1.9), encoded by PCC8801_3121.
- 2-Ethyl-2-hydroxysuccinate <=> H2O + cpd2e2be in the cytosol. (R)-2-Ethylmalate hydro-lyase (EC 4.2.1.35), encoded by PCC8801_0217 and PCC8801_3761.
- H2O + cpd2e2be <=> 2-Ethyl-3-hydroxysuccinate in the cytosol. 2-Ethylmaleate hydro-lyase (EC 4.2.1.35), encoded by PCC8801_0217 and PCC8801_3761.
- H2O + Acetyl-CoA + 3-Methyl-2-oxobutanoate => H+ + CoA + 2-Isopropylmalate in the cytosol. 3-Carboxy-3-hydroxy-4-methylpentanoate 3-methyl-2-oxobutanoate-lyase (EC 2.3.3.13), encoded by (PCC8801_0449) or (PCC8801_0832).
- 2-Isopropylmalate <=> H2O + 2-Isopropylmaleate in the cytosol. 2-Isopropylmalate hydro-lyase (EC 4.2.1.33), encoded by PCC8801_0217 and PCC8801_3761.
- 3-Isopropylmalate <=> H2O + 2-Isopropylmaleate in the cytosol. 3-Isopropylmalate hydro-lyase (EC 4.2.1.33), encoded by PCC8801_0217 and PCC8801_3761.
- NAD + 3-Isopropylmalate => NADH + H+ + 2-isopropyl-3-oxosuccinate in the cytosol. 3-Isopropylmalate:NAD+ oxidoreductase (EC 1.1.1.85), encoded by PCC8801_0340.
- H+ + 2-isopropyl-3-oxosuccinate => CO2 + 4MOP in the cytosol. 2-Oxo-4-methyl-3-carboxypentanoate decarboxylation, no gene assigned.
- H+ + NADPH + 2-Oxo-3-hydroxyisovalerate => NADP + 2,3-Dihydroxy-isovalerate in the cytosol. (R)-2,3-Dihydroxy-3-methylbutanoate:NADP+ oxidoreductase (EC 1.1.1.86), encoded by PCC8801_0991.
- H2O + Pyruvate + Acetyl-CoA => H+ + CoA + Citramalate in the cytosol. Citramalate synthase (EC 2.3.1.182), encoded by PCC8801_0449 or PCC8801_0832.